RHEA:76111: 4-methylumbelliferone beta-D-glucuronate + H2O = 4-methylumbelliferone + D-glucuronate

Left side:
- 4-methylumbelliferone beta-D-glucuronate [4-methylumbelliferone β-D-glucuronide(1−)]: CHEBI:144582; formula C16H15O9, charge -1; SMILES Cc1cc(=O)oc2cc(O[C@@H]3O[C@H](C(=O)[O-])[C@@H](O)[C@H](O)[C@H]3O)ccc12
- H2O [water]: CHEBI:15377; formula H2O, charge 0; SMILES O
Right side:
- 4-methylumbelliferone: CHEBI:17224; formula C10H8O3, charge 0; SMILES Cc1cc(=O)oc2cc(O)ccc12
- D-glucuronate [D-glucopyranuronate]: CHEBI:58720; formula C6H9O7, charge -1; SMILES O=C([O-])[C@H]1OC(O)[C@H](O)[C@@H](O)[C@@H]1O
Reaction SMILES (left to right): CC1=CC(=O)OC2=C1C=CC(O[C@@H]1O[C@H](C(=O)[O-])[C@@H](O)[C@H](O)[C@H]1O)=C2.[H]O[H]>>CC1=CC(=O)O/C2=C\C(O)=C/C=C\12.O=C([O-])[C@H]1OC(O)[C@H](O)[C@@H](O)[C@@H]1O
Status: approved, chemically balanced.
Gene Ontology function: GO:0004566 beta-glucuronidase activity
Specific form of: a beta-D-glucuronoside + H2O = D-glucuronate + an alcohol (RHEA:17633)

Enzymes curated in Swiss-Prot (1 proteins, 1 organisms):
- Escherichia coli (strain K12): uidA, Beta-glucuronidase (P05804; physiological direction left-to-right; experimental; PMID:21051639, PMID:33664385)

Literature: PMID:21051639, PMID:33664385
